Reaction: N-acetyl-D-glucosamine (MNXM1105935) + [Protein]-L-threonine (MNXM729164) = [Protein]-3-O-(N-acetyl-D-glucosaminyl)-L-threonine (MNXM727792) + H2O (WATER)
Mass and charge balanced.
Compounds:
- N-acetyl-D-glucosamine (MNXM1105935; chebi:506227), C8H15NO6, charge 0, SMILES CC(=O)N[C@H]1C(O)O[C@H](CO)[C@@H](O)[C@@H]1O
- [Protein]-L-threonine (MNXM729164; seedM:cpd21047), C5H8N2O3*2, charge 0, SMILES [*]NC(=O)[C@@H](NC([*])=O)[C@@H](C)O
- [Protein]-3-O-(N-acetyl-D-glucosaminyl)-L-threonine (MNXM727792; keggC:C19804), C13H21N3O8*2, charge 0, SMILES [*]NC(=O)[C@@H](NC([*])=O)[C@@H](C)O[C@@H]1O[C@H](CO)[C@@H](O)[C@H](O)[C@H]1NC(C)=O
- H2O (WATER; mnx:WATER), H2O, charge 0, SMILES [H]O[H]

The same reaction in each source database:
- ModelSEED: H2O + [Protein]-3-O-(N-acetyl-D-glucosaminyl)-L-threonine = N-Acetyl-D-glucosamine + [Protein]-L-threonine

Names: [protein]-3-O-(N-acetyl-D-glucosaminyl)-L-threonine N-acetylglucosaminyl hydrolase; R09673; protein O-GlcNAcase
EC numbers: 3.2.1.169 (protein O-GlcNAcase)
Source identifiers: ModelSEED rxn16517
MetaNetX MNXR173796
